MNXR99280: Beta oxidation of long chain fatty acid (odd chain)

Reaction: NADH (MNXM10) + acetyl-CoA (MNXM1104266) + FADH2 (MNXM1105762) + C11:0 fatty acyl-coa (MNXM164611) = FAD (MNXM1364149) + C13:0 fatty acyl-coa (MNXM164614) + CoA (MNXM727276) + NAD(+) (MNXM8) + H2O (WATER)
Not balanced or not checked.

The same reaction in each source database:
- BiGG FAOXC130110m (Beta oxidation of long chain fatty acid (odd chain)): Acetyl-CoA + Flavin adenine dinucleotide reduced + H+ + Nicotinamide adenine dinucleotide - reduced + C11:0 fatty acyl-coa = Coenzyme A + Flavin adenine dinucleotide oxidized + H2O H2O + Nicotinamide adenine dinucleotide + C13:0 fatty acyl-coa
